SEED subsystem: Teichoic and lipoteichoic acids biosynthesis

All-associated teichoic acids are a heterogeneous class of phosphate-rich polymers that are covalently linked to the cell wall peptidoglycan of gram-positive bacteria. They consist of a main chain of phosphodiester-linked polyols and/or sugar moieties attached to peptidoglycan via a linkage unit. Glycerol and ribitol are the most commonly occurring polyols and are often substituted with D-alanine or various sugar residues.